Peptidoglycan biosynthesis in Rickettsia montanensis

Class: Cell wall biogenesis

Member: Phospho-N-acetylmuramoyl-pentapeptide-transferase, gene mraY, UniProt Q9AKP2, EC 2.7.8.13
  UDP-N-acetyl-alpha-D-muramoyl-L-alanyl-gamma-D-glutamyl-meso-2,6-diaminopimeloyl-D-alanyl-D-alanine + di-trans,octa-cis-undecaprenyl phosphate = di-trans,octa-cis-undecaprenyl diphospho-N-acetyl-alpha-D-muramoyl-L-alanyl-D-glutamyl-meso-2,6-diaminopimeloyl-D-alanyl-D-alanine + UMP [RHEA:28386]
  Cofactors: Mg(2+)
  Location: Cell membrane; Multi-pass membrane protein
  Function: Catalyzes the initial step of the lipid cycle reactions in the biosynthesis of the cell wall peptidoglycan: transfers peptidoglycan precursor phospho-MurNAc-pentapeptide from UDP-MurNAc-pentapeptide onto the lipid carrier undecaprenyl phosphate, yielding undecaprenyl-pyrophosphoryl-MurNAc-pentapeptide, known as lipid I.
  Evidence for the pathway: by sequence model
Member: UDP-N-acetylmuramoyl-L-alanyl-D-glutamate--2,6-diaminopimelate ligase, gene murE, UniProt Q9AKP0, EC 6.3.2.13
  UDP-N-acetyl-alpha-D-muramoyl-L-alanyl-D-glutamate + meso-2,6-diaminopimelate + ATP = UDP-N-acetyl-alpha-D-muramoyl-L-alanyl-gamma-D-glutamyl-meso-2,6-diaminopimelate + ADP + phosphate + H(+) [RHEA:23676]
  Cofactors: Mg(2+)
  Location: Cytoplasm
  Evidence for the pathway: by sequence model
Member: UDP-N-acetylmuramoyl-tripeptide--D-alanyl-D-alanine ligase, gene murF, UniProt Q9AKP1, EC 6.3.2.10
  D-alanyl-D-alanine + UDP-N-acetyl-alpha-D-muramoyl-L-alanyl-gamma-D-glutamyl-meso-2,6-diaminopimelate + ATP = UDP-N-acetyl-alpha-D-muramoyl-L-alanyl-gamma-D-glutamyl-meso-2,6-diaminopimeloyl-D-alanyl-D-alanine + ADP + phosphate + H(+) [RHEA:28374]
  Location: Cytoplasm
  Function: Involved in cell wall formation. Catalyzes the final step in the synthesis of UDP-N-acetylmuramoyl-pentapeptide, the precursor of murein.
  Evidence for the pathway: by sequence model
